Amino Acids (Arginine) in Methanothermobacter marburgensis str. Marburg
Subsystem of Casini2022 - Methanothermobacter marburgensis Marburg (BioModels MODEL2211290003), a genome-scale metabolic model of Methanothermobacter marburgensis str. Marburg. It holds 8 reactions and 7 genes.

1. ArgJ: N-acetylglutamate synthase, EC 2.3.1.1
   Acetyl-CoA + L-Glutamate ⇌ N-Acetyl-L-glutamate + Coenzyme A, CoA-SH + Intracellular proton, H+_c  (cytosol)
   Genes: ISG34_03160

2. ArgB: Acetylglutamate kinase, EC 2.7.2.8
   N-Acetyl-L-glutamate + ATP → N-Acetyl-L-glutamyl 5-phosphate + ADP  (cytosol)
   Genes: ISG34_03165

3. ArgC: N-acetyl-gamma-glutamyl-phosphate reductase, EC 1.2.1.38
   N-Acetyl-L-glutamyl 5-phosphate + Intracellular proton, H+_c + NADPH ⇌ N-Acetyl-L-glutamate 5-semialdehyde, 2-Acetamido-5-oxopentanoate + NADP+, coenzyme II + Phosphate  (cytosol)
   Genes: ISG34_06115

4. ArgD: Acetylornithine transaminase, EC 2.6.1.11
   N-Acetyl-L-glutamate 5-semialdehyde, 2-Acetamido-5-oxopentanoate + L-Glutamate ⇌ N2-Acetyl-L-ornithine, N-Acetylornithine + 2-Oxoglutarate  (cytosol)
   Genes: ISG34_08485

5. ArgJ: Ornithine transacetylase, N2-Acetyl-L-ornithine:L-glutamate N-acetyltransferase, EC 2.3.1.35
   N2-Acetyl-L-ornithine, N-Acetylornithine + L-Glutamate ⇌ N-Acetyl-L-glutamate + L-Ornithine, (S)-2,5-Diaminopentanoate  (cytosol)
   Genes: ISG34_03160

6. ArgF: Ornithine carbamoyltransferase, EC 2.1.3.3
   Carbamoyl phosphate + L-Ornithine, (S)-2,5-Diaminopentanoate ⇌ L-Citrulline + Intracellular proton, H+_c + Phosphate  (cytosol)
   Genes: ISG34_00165

7. ArgG: Argininosuccinate synthase, EC 6.3.4.5
   L-Aspartate + ATP + L-Citrulline → AMP + N(omega)-(L-Arginino)succinate, L-Argininosuccinate + 2 Intracellular proton, H+_c + Diphosphate  (cytosol)
   Genes: ISG34_08095

8. ArgH: Argininosuccinate lyase, EC 4.3.2.1
   N(omega)-(L-Arginino)succinate, L-Argininosuccinate ⇌ L-Arginine + Fumarate, Fumaric acid  (cytosol)
   Genes: ISG34_03575